Pathway: putrescine biosynthesis via agmatine pathway
Organism: Listeria monocytogenes serotype 4b (strain F2365)

Class: Amine and polyamine biosynthesis

Sub-pathway: putrescine from N-carbamoylputrescine (transferase route)
Step 1 of 1: Putrescine carbamoyltransferase, gene ptcA (LMOf2365_0045), UniProt Q725C8, EC 2.1.3.6
  carbamoyl phosphate + putrescine = N-carbamoylputrescine + phosphate + H(+) [RHEA:21936]
  Location: Cytoplasm
  Evidence for the pathway: by sequence model
